MNXR129673: unspecific monooxygenase

Reaction: 2alpha-Methyl-19-oxoandrost-4-ene-3,17-dione + O2 + NADPH = 2-Methylestrone + formate + NADP(+) + H2O
Not balanced or not checked.
Compounds:
- 2alpha-Methyl-19-oxoandrost-4-ene-3,17-dione (MNXM164177; sabiorkM:25244)
- O2 (MNXM735438; chebi:15379), O2, charge 0, SMILES O=O
- NADPH (MNXM738702; chebi:57783), C21H26N7O17P3, charge -4, SMILES NC(=O)C1=CN([C@@H]2O[C@H](COP(=O)([O-])OP(=O)([O-])OC[C@H]3O[C@@H](N4C=NC5=C4N=CN=C5N)[C@H](OP(=O)([O-])[O-])[C@@H]3O)[C@@H](O)[C@H]2O)C=CC1
- 2-Methylestrone (MNXM165974; sabiorkM:25224)
- formate (MNXM39; chebi:15740), CHO2, charge -1, SMILES [H]C(=O)[O-]
- NADP(+) (MNXM5; chebi:58349), C21H25N7O17P3, charge -3, SMILES NC(=O)C1=CC=C[N+]([C@@H]2O[C@H](COP(=O)([O-])OP(=O)([O-])OC[C@H]3O[C@@H](N4C=NC5=C4N=CN=C5N)[C@H](OP(=O)([O-])[O-])[C@@H]3O)[C@@H](O)[C@H]2O)=C1
- H2O (WATER; mnx:WATER), H2O, charge 0, SMILES [H]O[H]
EC numbers: 1.14.14.1 (unspecific monooxygenase)

The same reaction in each source database:
- SABIO-RK 10387: H+ + NADPH + O2 + 2alpha-Methyl-19-oxoandrost-4-ene-3,17-dione = H2O + NADP+ + Formate + 2-Methylestrone
